Sensorineural Hearing Loss (disorder)
Organism: Homo sapiens
Source: DisGeNet, disease

Members (11):
1. ACTB, COL11A2, COL2A1, COL9A1, FADD, FGF3, GJB2, GJB3, IRX5, LRP2, SLC26A4